The Synthetic ortho-Nitrobenzyl- BODIPY Photo-caged Zn(II) Transporter (NBP-ZnT) Family (TC 2.B.113)

Transporter Classification Database family. Class 2: Electrochemical Potential-driven Transporters; subclass 2.B: Nonribosomally synthesized porters.

The Synthetic ortho-Nitrobenzyl- BODIPY Photo-caged Zn(II) Transporter (NBP-ZnT) Family Gartland et al. 2023 reported the synthesis of an inter-vesicle signaling system, in which diffusible chemical signals trigger transmembrane ion transport in a manner reminiscent of signaling pathways in biology. The system is derived from novel ortho-nitrobenzyl and BODIPY photo-caged Zn(II) transporters, in which cation transport is triggered by photo-decaging with UV or red light, respectively. This decaging reaction can be used to trigger the release of the cationophores from a small population of sender vesicles. This in turn triggers the transport of ions across the membrane of a larger population of receiver vesicles, but not across the sender vesicle membrane, leading to overall inter-vesicle signal transduction and amplification (Gartland et al. 2023).